MNXR159651: Galactolipid acylhydrolase (MGDG)(18:1(9Z)/16:1(9Z))

Reaction: Galactosylglycerol (MNXM1102734) + (9Z)-hexadecenoate (MNXM1107900) + (9Z)-octadecenoate (MNXM1364393) = Monogalactosyldiacylglycerol (1-(9Z)-octadecenoyl,2-(9Z)-hexadecenoyl, 18:1(9Z)/16:1(9Z)) (MNXM147159) + 2 H2O (WATER)
Not balanced or not checked.
Compounds:
- Galactosylglycerol (MNXM1102734; biggM:ggl)
- (9Z)-hexadecenoate (MNXM1107900; chebi:32372), C16H29O2, charge -1, SMILES CCCCCC/C=C\CCCCCCCC(=O)[O-]
- (9Z)-octadecenoate (MNXM1364393; chebi:30823), C18H33O2, charge -1, SMILES CCCCCCCC/C=C\CCCCCCCC(=O)[O-]
- Monogalactosyldiacylglycerol (1-(9Z)-octadecenoyl,2-(9Z)-hexadecenoyl, 18:1(9Z)/16:1(9Z)) (MNXM147159; biggM:mgdg1819Z1619Z)
- H2O (WATER; mnx:WATER), H2O, charge 0, SMILES [H]O[H]

The same reaction in each source database:
- BiGG MGDGH_OLE_HDE_h (Galactolipid acylhydrolase (MGDG)(18:1(9Z)/16:1(9Z))): Galactosylglycerol C9H18O8 + 2 H+ + Hexadecenoate (n-C16:1) + Octadecenoate (n-C18:1) = 2 H2O H2O + Monogalactosyldiacylglycerol (1-(9Z)-octadecenoyl,2-(9Z)-hexadecenoyl, 18:1(9Z)/16:1(9Z))
